Thiabendazole
Oryctolagus cuniculus, Comparative Toxicogenomics Database, MeSH D013827

Interactions in context:
- beta-Naphthoflavone promotes the reaction [CYP1A2 protein affects the metabolism of Thiabendazole] (PMID 10936227)
- CYP1A2 protein affects the metabolism of Thiabendazole (PMID 10936227)
